Loprazolam
KEGG drug group DG00921

Class
- Neuropsychiatric agent
- DG01835  Benzodiazepine sedative-hypnotics
- DG01567  GABA-A receptor agonist

Members
- D07326  Loprazolam (INN)
- D08145  Loprazolam mesilate

Comment
- ATC code: N05CD11
